Compound: D-Valine
KEGG compound C06417
Also called: (R)-2-Amino-3-methylbutyric acid

[Properties]
* Formula: C5H11NO2
* Exact mass: 117.0790
* Mol weight: 117.15

[Classification]
* Compounds with biological roles > Peptides > Amino acids > Other amino acids

[Cross-references]
* CAS: 640-68-6
* PubChem: 8652
* ChEBI: 27477
* PDB-CCD: DVA[PDBj]
* J-GLOBAL: J9.198G
